Pathway: steroid biosynthesis
Organism: Rhodococcus jostii (strain RHA1)

Class: Lipid metabolism

Member: Flavin-dependent monooxygenase, oxygenase subunit HsaA, gene hsaA (RHA1_ro04539), UniProt Q0S811, EC 1.14.14.12
  3-hydroxy-9,10-secoandrosta-1,3,5(10)-triene-9,17-dione + FMNH2 + O2 = 3,4-dihydroxy-9,10-secoandrosta-1,3,5(10)-triene-9,17-dione + FMN + H2O + H(+) [RHEA:31731]
Member: Flavin-dependent monooxygenase, reductase subunit HsaB, gene hsaB (RHA1_ro04542), UniProt Q0S808, EC 1.5.1.36
  a reduced flavin + NAD(+) = an oxidized flavin + NADH + 2 H(+) [RHEA:31303]
  Function: Catalyzes the reduction of free flavins (FMN or FAD) by NADH. Subsequently, the reduced flavins diffuse to the HsaA oxygenase subunit (By similarity).
Member: 4,5:9,10-diseco-3-hydroxy-5,9,17-trioxoandrosta-1(10),2-diene-4-oate hydrolase, gene hsaD (RHA1_ro04540), UniProt Q9KWQ6, EC 3.7.1.17
  (1E,2Z)-3-hydroxy-5,9,17-trioxo-4,5:9,10-disecoandrosta-1(10),2-dien-4-oate + H2O = 3-[(3aS,4S,7aS)-7a-methyl-1,5-dioxo-octahydro-1H-inden-4-yl]propanoate + (2Z,4Z)-2-hydroxyhexa-2,4-dienoate + H(+) [RHEA:32035]
  Function: Catalyzes the hydrolysis of a carbon-carbon bond in 4,5: 9,10-diseco-3-hydroxy-5,9,17-trioxoandrosta-1(10),2-diene-4-oate (4,9-DSHA) to yield 9,17-dioxo-1,2,3,4,10,19-hexanorandrostan-5-oate (DOHNAA) and 2-hydroxy-hexa-2,4-dienoate (HHD). Also involved in biphenyl and polychlorinated biphenyls (PCBs) degradation.
